Organism: Shigella sonnei (strain Ss046)

Sub-pathway: nicotinate D-ribonucleotide from nicotinate
Step 1 of 1: Nicotinate phosphoribosyltransferase, gene pncB (SSON_0934), UniProt Q3Z3I9, EC 6.3.4.21
  5-phospho-alpha-D-ribose 1-diphosphate + nicotinate + ATP + H2O = nicotinate beta-D-ribonucleotide + ADP + phosphate + diphosphate [RHEA:36163]
  Evidence for the pathway: by sequence model

Sub-pathway: deamido-NAD(+) from nicotinate D-ribonucleotide
Step 1 of 1: Probable nicotinate-nucleotide adenylyltransferase, gene nadD (SSON_0593), UniProt Q3Z4F3, EC 2.7.7.18
  nicotinate beta-D-ribonucleotide + ATP + H(+) = deamido-NAD(+) + diphosphate [RHEA:22860]
  Evidence for the pathway: by sequence model

Sub-pathway: NAD(+) from deamido-NAD(+) (ammonia route)
Step 1 of 1: NH(3)-dependent NAD(+) synthetase, gene nadE (SSON_1418), UniProt Q3Z287, EC 6.3.1.5
  deamido-NAD(+) + NH4(+) + ATP = AMP + diphosphate + NAD(+) + H(+) [RHEA:21188]
  Evidence for the pathway: by sequence model

Pathway: NAD(+) biosynthesis (cofactor biosynthesis) in Shigella sonnei (strain Ss046).
